TSLP in cancer
Role of thymic stromal lymphopoietin in allergy and beyond. Risa Ebina-Shibuya, et al. Nat Rev Immunol. 2023;23(1):24-37. PMC9157039, F4

a | Thymic stromal lymphopoietin (TSLP) secreted by either cancer-associated fibroblasts or tumour cells has tumour-promoting effects predominantly through the establishment of T helper 2 (TH2)-type inflammation in the tumour microenvironment, mostly through dendritic cell (DC) activation. TH2 cells and eosinophils promote angiogenesis through the production of vascular endothelial growth factor (VEGF) and IL-8. b | TH2 cell-independent mechanisms of TSLP in cancer rely on TSLP-induced signalling in TSLP receptor (TSLPR)-expressing tumour cells or B cell precursors. TSLP signalling in cancer cells can inhibit apoptosis, leading to tumour progression. Regulatory B cells induced by TSLPR signalling impair antitumour immunity in the tumour microenvironment, enabling metastasis. TSLP signalling in T cells prevents accumulation of CD11b+GR1+ myeloid cells that produce WNT ligands activating the WNT–β-catenin pathway in the epithelium, which can lead to carcinogenesis and tumour growth. CTL, cytotoxic T lymphocyte; GM-CSF, granulocyte-macrophage colony-stimulating factor; MDSC, myeloid-derived suppressor cell; PDGF, platelet-derived growth factor; Treg cell, regulatory T cell.

Candidate Mus musculus genes, from OCR of the figure and alias matching: Tslp, Cd4, T2, gri
